Type: protein
Organism: Homo sapiens

Curated causal relations that act on it:
1. GSK3B (Glycogen synthase kinase-3 beta) stabilizes [this protein] by phosphorylation at Ser269 (DRLTQSWsSQSSFNS), Thr265 (YDSCDRLtQSWSSQS).
  Evidence (PMID 34023818; Homo sapiens, HEK-293 cell): Here, we show that [this protein] forms a complex with glycogen synthase kinase-3β (GSK3β). Specifically, GSK3β-mediated phosphorylation of [this protein] at threonine 265 and serine 269 promoted protein stability, induced the transcriptional activation of matrix metalloproteinase (MMP)-9, and increased cell migration.
2. MAPK3 (Mitogen-activated protein kinase 3) up-regulates [this protein] by phosphorylation at Thr38 (CADVPLLtPSSKEMM).
  Evidence (PMID 11948414; Homo sapiens): We found that hgf/sf activates the erk1 map kinase, leading to the phosphorylation of the threonine 38 residue of [this protein]
3. MAPK7 (Mitogen-activated protein kinase 7) up-regulates [this protein] by phosphorylation at Thr38 (CADVPLLtPSSKEMM).
  Evidence (PMID 12048211; Homo sapiens): 9-cis retinoid x receptor alpha (rxr alpha) interacted with erk2 but not erk5 in intact cells, whereas ets-1 interacted preferentially with erk5. Increased phosphorylation of rxr alpha and ets-1 was detected in response to 1,25d. Activated erk2 and erk5 specifically phosphorylated rxr alpha and ets-1, respectively.Mutagenesis of ets-1 (t38a) reduced cyp24 promoter activity to levels observed with the dominant-negative mek5(a) and inhibited erk5-directed phosphorylation. Mutated rxr alpha (s260a) inhibited 1,25d-induced cyp24 promoter activity and abolished phosphorylation by activated erk2.
4. GFI1 (Zinc finger protein Gfi-1) down-regulates the activity of [this protein] by binding.
  Evidence (PMID 17213822; Homo sapiens, HEK-293T cell): Co-immunoprecipitation analyses and glutathione-S-transferase pull-down assays revealed that [this protein] bound directly to GFI1 via its Ets domain, and GFI1 bound to [this protein] via its zinc-finger domain. Luciferase (Luc) assays using artificial reporters showed that GFI1 repressed [this protein]-mediated transcriptional activation and [this protein] repressed GFI1-mediated transcriptional activation, in a dose-dependent manner.
5. MAF (Transcription factor Maf) down-regulates [this protein] by binding.
  Evidence (PMID 9566892; Homo sapiens): Full-length c-maf binds to the c-myb and ets-1. / c-maf inhibits c-myb and ets-1 transcriptional activity.
6. TLX1 (T-cell leukemia homeobox protein 1) down-regulates the activity of [this protein] by binding.
  Evidence (PMID 22516263; Homo sapiens, T-lymphoblastic leukemia cell line): We show that the cortical thymic maturation arrest in T-lineage ALLs that overexpress TLX1 or TLX3 is due to binding of TLX1/TLX3 to [this protein], leading to repression of T cell receptor (TCR) α enhanceosome activity and blocked TCR-Jα rearrangement.
7. TLX3 (T-cell leukemia homeobox protein 3) down-regulates the activity of [this protein] by binding.
  Evidence (PMID 22516263; Homo sapiens, T-lymphoblastic leukemia cell line): We show that the cortical thymic maturation arrest in T-lineage ALLs that overexpress TLX1 or TLX3 is due to binding of TLX1/TLX3 to [this protein], leading to repression of T cell receptor (TCR) α enhanceosome activity and blocked TCR-Jα rearrangement.
8. TP53 (Cellular tumor antigen p53) down-regulates the activity of [this protein] by binding.
  Evidence (PMID 14586398; Homo sapiens): We demonstrate that p53 and ets-1 coregulate TXSA in an antagonistic and inter-related manner, with ets-1 being a potent transcriptional activator and p53 inhibiting ets-1-dependent transcription. We show that ets-1 and p53 associate physically in vitro and in vivo and that their interaction, rather than a direct binding of p53 to the TXSA promoter, is required for transcriptional repression of TXSA by wild-type p53.
9. CAMK2A (Calcium/calmodulin-dependent protein kinase type II subunit alpha) down-regulates [this protein] by phosphorylation at Ser251 (GKLGGQDsFESIESY), Ser285 (QRVPSYDsFDSEDYP), Ser282 (NSLQRVPsYDSFDSE), Ser257 (DSFESIEsYDSCDRL).
  Evidence (PMID 12475968; Homo sapiens, T-lymphocyte): Treatment of [this protein] by t-cell nuclear extract or phosphorylation of these four serines by calmodulin-dependent kinase ii (camk ii) has recently been reported to decrease [this protein] dna binding by reinforcing autoinhibition
10. CAMK2B (Calcium/calmodulin-dependent protein kinase type II subunit beta) down-regulates the activity of [this protein] by phosphorylation at Ser251 (GKLGGQDsFESIESY), Ser285 (QRVPSYDsFDSEDYP), Ser257 (DSFESIEsYDSCDRL), Ser282 (NSLQRVPsYDSFDSE).
  Evidence (PMID 12475968; DG-75 cell): Increased Transactivation of the GM-CSF Promoter/Enhancer by [this protein] with Mutated CaMK II Sites   Significantly, phosphorylation of [this protein] by Ca2+-dependent pathways is thought to inhibit DNA binding in vitro. To analyze the role of these four serines, S251, S257, S282, and S285, in transcription, we constructed three mutant derivatives of human [this protein]

Regulated entity: ETS1
Identifier: P14921
Protein name: Protein C-ets-1